Causal activity model. Organism: Mus musculus.

1. activity of Nfix [mutant phenotype: PMID 17353270]
   part of: brain development [PMID 17353270]

2. activity of Nfix [mutant phenotype: PMID 17353270]
   part of: skeletal system development [PMID 17353270]

3. activity of Nfix [mutant phenotype: PMID 17353270]
   part of: spinal cord development [PMID 17353270]

4. activity of Nfix [mutant phenotype: PMID 17353270]
   part of: bone mineralization [PMID 17353270]

5. activity of Nfix [mutant phenotype: PMID 17353270]
   part of: endochondral ossification [PMID 17353270]

6. activity of Nfix [mutant phenotype: PMID 17353270]
   part of: gene expression [PMID 17353270]

Gene products: Nfix

Model: Nfix mouse PMID:17353270